A KEGG ortholog group

## Functional classification
  KEGG Orthology (KO) > Brite Hierarchies > Protein families: metabolism > Peptidases and inhibitors
  Peptidases and inhibitors > Peptidase inhibitors > Family I17: WAP-type family

This ortholog is elafin.
KEGG ortholog K23642
Symbol: PI3, WFDC14

## Genes in model organisms
  Homo sapiens (human): PI3

## Cross-references
  GO: 0004867 0030280

## References
  Molhuizen HO et al. SKALP/elafin: an elastase inhibitor from cultured human keratinocytes. Purification, cDNA sequence, and evidence for transglutaminase cross-linking. J Biol Chem 268:12028-32 (1993) PMID:7685029
